# VWF mutation
KEGG variant 7450v1, Homo sapiens
Type: Loss of function
Gene: VWF  von Willebrand factor

[Variations]
* mutations; OmimVar: 613160

[Networks]
* Coagulation cascade (nt06514)

[Diseases]
* Hemophilia (H00219)
* von Willebrand disease (H02092)

[Drugs that target it]
* Coagulation factor VIII (DG00170): D08798<JP>

[References]
* Leebeek FW and Eikenboom JC. Von Willebrand's Disease. N Engl J Med 375:2067-2080 (2016) PMID:27959741
* Samuelson Bannow B et al. Factor VIII: Long-established role in haemophilia A and emerging evidence beyond haemostasis. Blood Rev 35:43-50 (2019) PMID:30922616
